# valine:(S)-3-methyl-2-oxopentanoate aminotransferase
KEGG reaction R02200

Equation:
L-Valine + (S)-3-Methyl-2-oxopentanoic acid <=> 3-Methyl-2-oxobutanoic acid + L-Isoleucine

Compounds:
3-Methyl-2-oxobutanoic acid (C00141, C5H8O3)
L-Valine (C00183, C5H11NO2)
L-Isoleucine (C00407, C6H13NO2)
(S)-3-Methyl-2-oxopentanoic acid (C00671, C6H10O3)

Substrate-product pairs:
3-Methyl-2-oxobutanoic acid / L-Valine (RC00036)
L-Isoleucine / (S)-3-Methyl-2-oxopentanoic acid (RC00036)

Enzymes:
valine---3-methyl-2-oxovalerate transaminase (EC 2.6.1.32)

Cross-references:
RHEA: 11471
